ANP32D (Homo sapiens): relations recorded in Comparative Toxicogenomics Database

ANP32D is affected by Arsenic Trioxide [PMID 20458559]; benzo[a]pyrene [PMID 27901495]; bis(2-ethylhexyl) phthalate [PMID 28412506]; hydrogen peroxide [PMID 20044591]; paracetamol [PMID 26690555].